Low-dose DOX–polygodial nanosystem modulates the CD47/CALR axis for safer triple negative breast cancer treatment
Low-dose DOX–polygodial nanosystem modulates the CD47/CALR axis for safer triple negative breast cancer treatment. Hadir M. Emara, et al. Nanoscale Adv. 2026 Feb 19;8(7). PMC12959604, F1

Roles of CD47 and CALR in normal and cancer cells. In normal cells, CD47 is a surface marker that inhibits phagocytosis, while CALR is an ER protein that plays crucial roles in the cell: (1) buffering of intracellular Ca2+ together with PDIA3, (2) acts as a chaperone for protein folding in a complex made up of PDIA3 and CANX, and 3-assembly of MHC-1, together with PDIA3, and a transporter associated with antigen processing 1 and 2 (TAP1/TAP2). In cancer cells, the upregulation of CD47 inactivates myeloid cells by interacting with SIRPα, thereby inhibiting their development into active phagocytes (A). When thrombospondin-1 (TSP-1) binds to CD47 on tissue cells, it can enhance the interaction between CD47 and signal regulatory protein α (SIRPα) on macrophages.52 (B) Similarly, CALR is overexpressed in cancer cells, resulting in the activation of myeloid cells via the interaction of the CALR surface receptor with CD-91, stimulating their development into active phagocytes. (2) Upon binding to surface CALR, active dendritic cells secrete Type-1 interferon (IFNs) cytokines that bind to the interferon alpha/beta receptor (IFNAR) receptor on T-cells. (3) Active dendritic cells act as antigen-presenting cells (APCs) to NK cells through interleukin-15 (IL-15) transpresentation to NK cells. (4) The surface exposure of CALR requires its association with the Myeloproliferative Leukemia Protein (MLP) receptor, which sometimes leads to the activation of the down pathway, the Mitogen-Activated Protein Kinase/Signal Transducer and Activator of Transcription (MAPK/STAT) pathway that supports oncogenic transformation. (5) Intracellular CALR overexpression results in an HIF-dependent stimulation of the Wnt/β-catenin pathway that supports oncogenic transformation as well. This image was created using Biorender

Possible Homo sapiens genes, matched automatically to the figure's text: CD47, PDIA3, CALR, CANX, MPL, MYC, CTNNB1, JAK2, TAP2, TAP1
